(11Z)-docosenoate + ATP + CoA = (11Z)-docosenoyl-CoA(4-) + AMP + diphosphate
Rhea reaction RHEA:83403

Left side:
- (11Z)-docosenoate [cetoleate]: CHEBI:32429; formula C22H41O2, charge -1; SMILES CCCCCCCCCC/C=C\CCCCCCCCCC(=O)[O-]
- ATP [ATP(4−)]: CHEBI:30616; formula C10H12N5O13P3, charge -4; SMILES Nc1ncnc2c1ncn2[C@@H]1O[C@H](COP(=O)([O-])OP(=O)([O-])OP(=O)([O-])[O-])[C@@H](O)[C@H]1O
- CoA [coenzyme A(4−)]: CHEBI:57287; formula C21H32N7O16P3S, charge -4; SMILES CC(C)(COP(=O)([O-])OP(=O)([O-])OC[C@H]1O[C@@H](n2cnc3c(N)ncnc32)[C@H](O)[C@@H]1OP(=O)([O-])[O-])[C@@H](O)C(=O)NCCC(=O)NCCS
Right side:
- (11Z)-docosenoyl-CoA(4-): CHEBI:232625; formula C43H72N7O17P3S, charge -4; SMILES CCCCCCCCCC/C=C\CCCCCCCCCC(=O)SCCNC(=O)CCNC(=O)[C@H](O)C(C)(C)COP(=O)([O-])OP(=O)([O-])OC[C@H]1O[C@@H](n2cnc3c(N)ncnc32)[C@H](O)[C@@H]1OP(=O)([O-])[O-]
- AMP [adenosine 5'-monophosphate(2−)]: CHEBI:456215; formula C10H12N5O7P, charge -2; SMILES Nc1ncnc2c1ncn2[C@@H]1O[C@H](COP(=O)([O-])[O-])[C@@H](O)[C@H]1O
- diphosphate [diphosphate(3−)]: CHEBI:33019; formula HO7P2, charge -3; SMILES O=P([O-])([O-])OP(=O)([O-])O
Reaction SMILES (left to right): CCCCCCCCCC/C=C\CCCCCCCCCC(=O)[O-].NC1=NC=NC2=C1N=CN2[C@@H]1O[C@H](COP(=O)([O-])OP(=O)([O-])OP(=O)([O-])[O-])[C@@H](O)[C@H]1O.CC(C)(COP(=O)([O-])OP(=O)([O-])OC[C@H]1O[C@@H](N2C=NC3=C2N=CN=C3N)[C@H](O)[C@@H]1OP(=O)([O-])[O-])[C@@H](O)C(=O)NCCC(=O)NCCS>>CCCCCCCCCC/C=C\CCCCCCCCCC(=O)SCCNC(=O)CCNC(=O)[C@H](O)C(C)(C)COP(=O)([O-])OP(=O)([O-])OC[C@H]1O[C@@H](N2C=NC3=C2N=CN=C3N)[C@H](O)[C@@H]1OP(=O)([O-])[O-].NC1=NC=NC2=C1N=CN2[C@@H]1O[C@H](COP(=O)([O-])[O-])[C@@H](O)[C@H]1O.O=P([O-])([O-])OP(=O)([O-])O
Status: preliminary, chemically balanced.
Gene Ontology function: GO:0031957 very long-chain fatty acid-CoA ligase activity
Comment: Inferred from experimental evidence in parent RHEA:54536.
Specific form of: a very long-chain fatty acid + ATP + CoA = a very long-chain fatty acyl-CoA + AMP + diphosphate (RHEA:54536)

Enzymes curated in Swiss-Prot (10 proteins, 6 organisms):
- Homo sapiens (Human): ACSL4, Long-chain-fatty-acid--CoA ligase 4 (O60488; physiological direction left-to-right; by similarity); ACSL3, Fatty acid CoA ligase Acsl3 (O95573; physiological direction left-to-right; by similarity); ACSBG1, Long-chain-fatty-acid--CoA ligase ACSBG1 (Q96GR2; physiological direction left-to-right; experimental; PMID:12975357)
- Bos taurus (Bovine): ACSBG1, Long-chain-fatty-acid--CoA ligase ACSBG1 (Q2KHW5; physiological direction left-to-right; by similarity)
- Macaca fascicularis (Crab-eating macaque) (Cynomolgus monkey): ACSBG1, Long-chain-fatty-acid--CoA ligase ACSBG1 (Q4R4P9; physiological direction left-to-right; by similarity)
- Mus musculus (Mouse): Acsbg1, Long-chain-fatty-acid--CoA ligase ACSBG1 (Q99PU5; physiological direction left-to-right; by similarity); Acsl3, Fatty acid CoA ligase Acsl3 (Q9CZW4; physiological direction left-to-right; by similarity)
- Pongo abelii (Sumatran orangutan) (Pongo pygmaeus abelii): ACSL3, Fatty acid CoA ligase Acsl3 (Q5R668; physiological direction left-to-right; by similarity)
- Rattus norvegicus (Rat): Acsl3, Fatty acid CoA ligase Acsl3 (Q63151; physiological direction left-to-right; curator inference; PMID:8663269); Acsbg1, Long-chain-fatty-acid--CoA ligase ACSBG1 (Q924N5; physiological direction left-to-right; by similarity)
